ModelSEED model template for human. Each reaction is followed by the functional roles that bring it into a model.

S-Adenosyl-L-methionine + Luteolin <=> S-Adenosyl-homocysteine + H+ + Chrysoeriol (rxn02561; conditional)
UDP-glucose + Luteolin <=> UDP + Luteolin 7-O-glucoside (rxn02562; conditional)
UDP-L-rhamnose + Luteolin 7-O-glucoside <=> UDP + 2 H+ + Scolymoside (rxn04644; conditional)
UDPglucuronate + Luteolin <=> UDP + Luteolin 7-O-glucuronide (rxn02563; conditional)
UDPglucuronate + Luteolin 7-O-glucuronide <=> UDP + H+ + Luteolin 7-O-beta-D-diglucuronide (rxn04642; conditional)
UDPglucuronate + Luteolin 7-O-beta-D-diglucuronide <=> UDP + H+ + Luteolin 7-O-[beta-D-glucuronosyl-(1->2)-beta-D-glucuronide]-4'-O-beta-D- glucuronide (rxn04643; conditional)
UDP-apiose + Cosmetin <=> UDP + Apiin (rxn03120; conditional)
Malonyl-CoA + Apiin <=> CoA + H+ + Malonylapiin (rxn03165; conditional)
S-Adenosyl-L-methionine + Luteolin <=> S-Adenosyl-homocysteine + H+ + Kaempferide (rxn04622; conditional)
UDP-galactose + Luteolin <=> UDP + H+ + Trifolin (rxn04623; conditional)
S-Adenosyl-L-methionine + Myricetin <=> S-Adenosyl-homocysteine + Laricitrin (rxn04630; conditional)
S-Adenosyl-L-methionine + Laricitrin <=> S-Adenosyl-homocysteine + H+ + Syringetin (rxn04631; conditional)
S-Adenosyl-L-methionine + Vitexin 2''-rhamnoside <=> S-Adenosyl-homocysteine + Isoswertisin 2''-rhamnoside (rxn04639; conditional)
UDP-L-rhamnose + Cosmetin <=> UDP + H+ + Rhoifolin (rxn04641; conditional)
H2O + Luteolin 7-O-[beta-D-glucuronosyl-(1->2)-beta-D-glucuronide]-4'-O-beta-D- glucuronide <=> Glucuronate + Luteolin 7-O-beta-D-diglucuronide (rxn11513; conditional)
H2O + Luteolin 7-O-[beta-D-glucuronosyl-(1->2)-beta-D-glucuronide]-4'-O-beta-D- glucuronide => beta-D-Glucuronic acid + Luteolin 7-O-beta-D-diglucuronide (rxn15725; gapfilling)

Name of this pathway: Flavone and flavonol biosynthesis